Glutathione metabolism
Organism: Bos taurus. WikiPathways WP3207.
This pathway was inferred from Homo sapiens pathway WP100 with a 44.0% conversion rate.
Classified as: glutathione metabolic pathway

Glutathione is a major antioxidant in all forms of life and an indicator of cellular oxidative stress. Reduction by the GSR enzyme utilizes NADPH as an electron donor. In a reduced form, glutathione is metabolized in multiple ways leading to the biosynthesis of mercapturonate, glutamate, glycine, cysteine and other amino acids.

Proteins on this pathway have targeted assays available via the CPTAC Assay Portal

How the pathway is wired (the order is not curated; it follows the arrows of the diagram):
1. Amino acid metabolism <-> L-Amino acid (dashed line)
2. L-Amino acid leads to Cysteinyl-glycine (promoted by (GGT5, GGT1))
3. Cysteinyl-glycine leads to L-Cysteine + Glycine (promoted by ANPEP)
4. L-Cysteine <-> Taurine and hypotaurine metabolism (dashed line)
5. Glutamate metabolism <-> L-Glutamate (dashed line)
6. L-Glutamate leads to g-L-Glutamyl-L-cysteine (also taking part, side not shown in the drawing: L-Cysteine; promoted by (GCLC, GCLM))
7. g-L-Glutamyl-L-cysteine leads to 5-Oxoproline (promoted by 2.3.2.4)
8. g-L-Glutamyl-L-cysteine leads to L-Cysteine (promoted by 2.3.2.4)
9. g-L-Glutamyl-L-cysteine leads to Glutathione (reduced) (also taking part, side not shown in the drawing: Glycine; promoted by GSS)
10. g-L-Glutamyl-L-cysteine leads to Bis-g-glutamylcystine (promoted by 1.8.1.13)
11. 5-Oxoproline leads to L-Glutamate (promoted by OPLAH)
12. Glutathione (reduced) leads to L-Glutamate
13. Glutathione (reduced) leads to (5-L-Glutamyl)-L-amino acid (promoted by (GGT5, GGT1))
14. Glutathione (reduced) leads to Cysteinyl-glycine (promoted by (GGT5, GGT1, 3.4.11.4))
15. Glutathione (reduced) leads to R-S-Glutathione (promoted by (GSTA1, GSTM2, GSTA2, GSTT1, GSTM1); with RX)
16. Glutathione (reduced) leads to Glutamylcysteinyl-glycylspermidine
17. Glutathione (reduced) leads to 3.5.1.78
18. (5-L-Glutamyl)-L-amino acid leads to L-Amino acid + 5-Oxoproline (promoted by 2.3.2.4)
19. R-S-Glutathione leads to R-S-Alanylglycine + L-Glutamate (promoted by (GGT1, GGT5))
20. R-S-Alanylglycine leads to R-S-Alanine + Glycine (promoted by ANPEP)
21. R-S-Alanine + Acetyl-CoA leads to R-S-Mercapturonate (promoted by 2.3.1.80)
22. Glutamylcysteinyl-glycylspermidine -- 3.5.1.78
23. Cysteine metabolism leads to L-Cysteine (dashed line)
24. Cyanoamino acid metabolism leads to Glycine (dashed line)
25. (IDH1, 1.1.1.43, G6PD) leads to GSR (also taking part, side not shown in the drawing: NADPH)
26. (IDH1, 1.1.1.43, G6PD) leads to GSR (also taking part, side not shown in the drawing: NADP+)
27. (1.8.4.4, 1.8.4.1, GPX1, GPX2, 1.8.4.3, 1.8.4.7, 1.8.5.1, 1.8.4.2, GPX3, 1.5.4.1, 1.11.1.12, 1.8.3.3, GPX4, 2.8.1.3) leads to Oxidized glutathione
28. (1.8.4.4, 1.8.4.1, GPX1, GPX2, 1.8.4.3, 1.8.4.7, 1.8.5.1, 1.8.4.2, GPX3, 1.5.4.1, 1.11.1.12, 1.8.3.3, GPX4, 2.8.1.3) leads to Glutathione (reduced)
29. Oxidized glutathione leads to Glutathione (reduced) (promoted by GSR)

Also drawn, without a connecting line: 6.3.1.8

Members (18): GGT5, GGT1, GPX1, GSR, ANPEP, GSTA1, GSTM2, GPX2, GSS, GCLC, GSTA2, IDH1, GCLM, GPX3, GSTT1, OPLAH, GPX4, G6PD

Compounds: g-L-Glutamyl-L-cysteine (KEGG Compound C00669), L-Cysteine (KEGG Compound C00097), Cysteinyl-glycine (KEGG Compound C01419), Glycine (HMDB0000123), 5-Oxoproline (KEGG Compound C01879), L-Glutamate (KEGG Compound C00025), NADPH (HMDB0000221), (5-L-Glutamyl)-L-amino acid (KEGG Compound C03740), R-S-Mercapturonate (CHEBI:47911), L-Amino acid (KEGG Compound C00151), Bis-g-glutamylcystine (KEGG Compound C03646), R-S-Alanine (KEGG Compound C05726), Glutamylcysteinyl-glycylspermidine (PubChem-compound 440772), NADP+ (HMDB0000217), Glutathione (reduced) (KEGG Compound C00051), R-S-Alanylglycine (KEGG Compound C05729), Acetyl-CoA (HMDB0001206), R-S-Glutathione (KEGG Compound C02320), Oxidized glutathione (KEGG Compound C00127)

Diagram labels: g-Glutamyl Cycle; glutathione recycling; Glutathione utilization
Notes on components:
- GGT1: (5-L-Glutamyl)-L-amino acid